Zbtb7a (MGI:MGI:1335091)
GO-CAM causal activity model. Organism: Mus musculus.

Annotated activities:
- Zbtb7a acts causally upstream of or within negative regulation of transcription by RNA polymerase II (input Cdkn2a) [PMID 15662416]